References for The Type 10 Protein Secretion System (T10SS) Family (TC 1.A.136)
============================================================

Krone, L., L. Faass, M. Hauke, C. Josenhans, and T. Geiger. (2023). Chitinase A, a tightly regulated virulence factor of Salmonella enterica serovar Typhimurium, is actively secreted by a Type 10 Secretion System. PLoS Pathog 19: e1011306.
Palmer, T., A.J. Finney, C.K. Saha, G.C. Atkinson, and F. Sargent. (2021). A holin/peptidoglycan hydrolase-dependent protein secretion system. Mol. Microbiol. 115: 345-355.